Germinal vesicle oocytes
Organism: Homo sapiens
Source: UniProt tissue, tissue

Members (2):
- KHDC3L, SYCP2L